Pathway figure: Hypothesised mechanism by which the tetrapeptide N-acetyl-seryl-aspartyly-lysyl-proline (Ac-SDKP) inhibits fibrosisAc-SDKP is generated from the G actin binding peptide, thymosin B4, by prolyl oligopeptidase (POP) through one-step enzymatic cleavge
Paper: A Pilot Study of Ac-SDKP (N-acetyl-seryl-aspartyl-lysyl-proline) and Galectin-3 Levels in Normal Pericardial Fluid and Tuberculous Pericardial Effusion: Implications for Pathogenesis and Prevention of Pericardial Constriction. Mpiko Ntsekhe, et al. Heart. ;98(17):1326-1328. PMC4180888, Figure 1
Possible Homo sapiens genes, matched automatically to the figure's text: SMAD1, TGFB3, SMAD5, BHLHE23, SMAD6, SMAD2, TGFB1, SMAD4, SMAD9, SMAD3, SMAD7, TGFB2

Caption: Hypothesised mechanism by which the tetrapeptide N-acetyl-seryl-aspartyly-lysyl-proline (Ac-SDKP) inhibits fibrosisAc-SDKP is generated from the G actin binding peptide, thymosin β4, by prolyl oligopeptidase (POP) through one-step enzymatic cleavge. Angiotensin-1 converting enzyme (ACE) hydrolyses Ac-SDKP into inactive dipeptides. ACE inhibitors (ACEi) increase the concentration of Ac-SDKP whereas POP inhibitors (POPi) decrease AcSDKP production. Ac-SDKP prevents the galectin-3 induced effect on fibrosis by inhibiting the TGF-β/Smad2 signaling pathway. Ac-SDKP may also inhibit fibrosis directly by blocking collagen synthesis.
